Aldo-keto reductase family 1 member C4 (gene AKR1C4, UniProt P17516, HMDBP00074, locus 10p15.1); also called 3-alpha-HSD1, 3-alpha-hydroxysteroid dehydrogenase type I, CDR, Chlordecone reductase, DD-4, DD4, Dihydrodiol dehydrogenase 4, HAKRA

Organism: Homo sapiens
EC: 1.1.1.-, 1.1.1.209, 1.1.1.210, 1.1.1.51, 1.1.1.53, 1.1.1.62, 1.1.1.357, 1.1.1.225
Location: Cytoplasm
General function: Involved in oxidoreductase activity
Specific function: Catalyzes the transformation of the potent androgen dihydrotestosterone (DHT) into the less active form, 5-alpha-androstan-3-alpha,17-beta-diol (3-alpha-diol). Also has some 20-alpha-hydroxysteroid dehydrogenase activity. The biotransformation of the pesticide chlordecone (kepone) to its corresponding alcohol leads to increased biliary excretion of the pesticide and concomitant reduction of its neurotoxicity since bile is the major excretory route.
Domains: Aldo_ket_red (PF00248)

Reactions
A 3-alpha-hydroxysteroid + NAD(P)(+) = a 3-oxosteroid + NAD(P)H (experimental data)
reaction R02476 (experimental data)
reaction R02477 (experimental data)
reaction R04309 (experimental data)
reaction R04310 (experimental data)
reaction R04818 (experimental data)
reaction R04819 (experimental data)
5beta-Cholestane-3alpha,7alpha,12alpha-triol + NAD = 7a,12a-Dihydroxy-5b-cholestan-3-one + NADH+Hydrogen Ion (experimental data; R04824)
reaction R04825 (experimental data)
reaction R04829 (experimental data)
reaction R04830 (experimental data)
reaction R04832 (experimental data)
reaction R04833 (experimental data)
3a,11b,21-Trihydroxy-20-oxo-5b-pregnan-18-al + NAD = 11b,21-Dihydroxy-3,20-oxo-5b-pregnan-18-al + NADH+Hydrogen Ion (experimental data; R04835)
3a,11b,21-Trihydroxy-20-oxo-5b-pregnan-18-al + NADP = 11b,21-Dihydroxy-3,20-oxo-5b-pregnan-18-al + NADPH+Hydrogen Ion (experimental data; R04836)
reaction R04837 (experimental data)
reaction R04838 (experimental data)
reaction R04842 (experimental data)
3a,21-Dihydroxy-5b-pregnane-11,20-dione + NADP = 21-Hydroxy-5b-pregnane-3,11,20-trione + NADPH+Hydrogen Ion (experimental data; R04843)
reaction R04845 (experimental data)
reaction R04846 (experimental data)
reaction R08963 (experimental data)

Associated metabolites
Etiocholanedione; Etiocholanolone; Androstanedione; Androsterone; 7a,12a-Dihydroxy-5b-cholestan-3-one; 7a-Hydroxy-5b-cholestan-3-one; 5beta-Cholestane-3alpha,7alpha,12alpha-triol; 3a-Hydroxy-5b-pregnane-20-one; 5a-Pregnane-3,20-dione; 17a,21-Dihydroxy-5b-pregnane-3,11,20-trione; Dihydrocortisol; Tetrahydrocortisone; Tetrahydrocortisol; 11b,21-Dihydroxy-5b-pregnane-3,20-dione; Tetrahydrocorticosterone; 21-Hydroxy-5b-pregnane-3,11,20-trione; 3a,21-Dihydroxy-5b-pregnane-11,20-dione; 11b,21-Dihydroxy-3,20-oxo-5b-pregnan-18-al; 3a,11b,21-Trihydroxy-20-oxo-5b-pregnan-18-al; NAD; NADP; NADPH; Pyrocatechol; trans-1,2-Dihydrobenzene-1,2-diol; NADH; 3a,7a-Dihydroxy-5b-cholestane; Chlordecone alcohol; Chlordecone; Hydrogen Ion; Dihydrotestosterone; Androstan-3alpha,17beta-diol

Pathways
11-beta-hydroxylase deficiency (CYP11B1) (SMP00575); 17-alpha-hydroxylase deficiency (CYP17) (SMP00566); 21-hydroxylase deficiency (CYP21) (SMP00576); 27-Hydroxylase Deficiency (SMP00720); 3-Beta-Hydroxysteroid Dehydrogenase Deficiency (SMP00718); Adrenal Hyperplasia Type 3 or Congenital Adrenal Hyperplasia due to 21-hydroxylase Deficiency (SMP00373); Adrenal Hyperplasia Type 5 or Congenital Adrenal Hyperplasia due to 17 Alpha-hydroxylase Deficiency (SMP00372); Androstenedione Metabolism (SMP30406); Apparent mineralocorticoid excess syndrome (SMP00717); Cerebrotendinous Xanthomatosis (CTX) (SMP00315); Congenital Bile Acid Synthesis Defect Type II (SMP00314); Congenital Bile Acid Synthesis Defect Type III (SMP00318); Congenital Lipoid Adrenal Hyperplasia (CLAH) or Lipoid CAH (SMP00371); Corticosterone methyl oxidase I deficiency (CMO I) (SMP00577); Corticosterone methyl oxidase II deficiency - CMO II (SMP00578); Familial Hypercholanemia (FHCA) (SMP00317); Metabolism of xenobiotics by cytochrome P450 (map00980); Primary bile acid biosynthesis (map00120); Primary bile acid biosynthesis (map00120); Steroid hormone biosynthesis (map00140); Steroidogenesis (SMP00130); Zellweger Syndrome (SMP00316)

Gene Ontology
Biological process: androgen metabolic process; cellular response to jasmonic acid stimulus; doxorubicin metabolic process; daunorubicin metabolic process; bile acid biosynthetic process
Cellular component: cytosol
Function: catalytic activity; oxidoreductase activity
Molecular function: aldo-keto reductase (NADP) activity; electron carrier activity; chlordecone reductase activity; retinal dehydrogenase activity; androsterone dehydrogenase (B-specific) activity; oxidoreductase activity, acting on NADH or NADPH, quinone or similar compound as acceptor; androsterone dehydrogenase activity; bile acid transmembrane transporter activity
Process: oxidation reduction; metabolic process

References
PMID 15489334, PMID 19608861, PMID 17924679, PMID 15164054, PMID 8274401, PMID 7650035, PMID 7626489, PMID 10634139, PMID 10672042, PMID 11158055, PMID 2187532, PMID 8172617, PMID 1530633